superpathway of ergosterol biosynthesis I in an organism that the file does not name
Subsystem of OptFlux repository model iCyj826, a genome-scale metabolic model of an organism that the file does not name. It holds 1 reaction and 1 gene.
The model file names no subsystems; reactions are grouped by the subsystem or pathway that their identifiers have in BiGG, VMH, KEGG or MetaCyc, so a group may be only a fragment of its pathway.

1. Squalene synthase, EC 2.5.1.21
   H+ + NADPH + 2 Farnesyldiphosphate → 2 PPi + NADP + Supraene  (cytosol)
   Genes: Cyan7822_0086